Relations of Homo sapiens LRTOMT in Comparative Toxicogenomics Database, through Pathway Commons
Pathway Commons computed the links between genes from records about chemicals. Many just mean that two genes share a chemical or a treatment in the cited papers.

LRTOMT has its expression controlled by INS [PMID 28628672].
LRTOMT is affected by 17beta-estradiol [PMID 22574217]; 2,2',5,5'-tetrachlorobiphenyl [PMID 36804509]; 3-isobutyl-1-methyl-7H-xanthine [PMID 28628672]; 4,4'-sulfonyldiphenol [PMID 28628672]; Resveratrol [PMID 23557933]; acrolein [PMID 32699268]; aflatoxin B1 [PMID 27153756]; alpha-pinene [PMID 32699268]; atrazine [PMID 22378314]; benzo[a]pyrene [PMID 27901495]; bisphenol A [PMID 27685785]; cadmium dichloride [PMID 21457566]; cyclosporin A [PMID 27989131]; dexamethasone [PMID 28628672]; indometacin [PMID 28628672]; methotrexate [PMID 24449571]; methyl methanesulfonate [PMID 23649840]; ozone [PMID 32699268, 35430440]; sunitinib [PMID 31533062]; tebuconazole [PMID 30458266]; volatile organic compound [PMID 32699268].